hypothetical protein (PA4872)

Organism: Pseudomonas aeruginosa PAO1
Location: Cytoplasmic
Specific function: catalytic activity, oxaloacetate decarboxylase activity